a cobamide (cpd43899) in ModelSEED biochemistry

formula C48H72CoN11O11PR2, charge 1; SMILES [*][Co-2]1234[*]OP(=O)([O-])O[C@H](C)CNC(=O)CC[C@@]5(C)C6=C(C)C7=[N+]1C(=CC1=[N+]2C(=C(C)C2=[N+]3[C@@](C)([C@@H]([C@@H]5CC(N)=O)[NH+]64)[C@@](C)(CC(N)=O)[C@@H]2CCC(N)=O)[C@@](C)(CC(N)=O)[C@@H]1CCC(N)=O)C(C)(C)[C@@H]7CCC(N)=O

MetaCyc Cobamides

Formed in:
- H2O [inside] + ATP [inside] + a cobamide [outside] => ADP [inside] + Phosphate [inside] + H+ [inside] + a cobamide [inside] (rxn58490)
Consumed in:
- H2O + a cobamide <=> H+ + a cobinamide phosphate + a cobamide lower ligand ribotide (rxn59906)